Possible Homo sapiens genes, matched automatically to the figure's text: IFIT1, TRIM63, IFNA1

Caption: Model of the regulation of miR-203 and IFIT1/ISG56 during Sendai virus infection. Cells infected with Sendai virus generate an antiviral response by producing type I IFN, which signals through the JAK-STAT-ISGF3 pathway to induce IFN-stimulated gene products including IFIT1/ISG56, miR-203, and IFN regulatory factors (IRFs). Both IFN production and IRF induction are sensitive to treatment with CHX. miR-203 can be induced by IFN initially by preexisting proteins, but sustained miR-203 expression requires newly synthesized signaling proteins, potentially, but not limited to, IRF family members (IRF?). miR-203 accumulation functions to destabilize IFIT1/ISG56 mRNA and regulate its translation. See the text for more details of the model.
Paper: MicroRNA Profiling of Sendai Virus-Infected A549 Cells Identifies miR-203 as an Interferon-Inducible Regulator of IFIT1/ISG56. William A. Buggele, et al. J Virol. 2013 Aug;87(16):9260-9270. PMC3754065, Fig 6
Pathway figure: Model of the regulation of miR-203 and IFIT1/ISG56 during Sendai virus infection
